Pyrimidine Deoxyribonucleoside Degradation

ModelSEED biochemistry holds 8 reactions in this class.

Broader classes: Pyrimidine Nucleotide Degradation; Nucleoside and Nucleotide Degradation; Degradation/Utilization/Assimilation

Pathways whose reactions all fall in this class (2):
- pyrimidine deoxyribonucleosides degradation (5 reactions)
- pyrimidine deoxyribonucleotides dephosphorylation (3 reactions)